A KEGG ortholog group

Pathways:
Cholesterol metabolism (map04979)

Diseases:
Familial hypobetalipoproteinemia (H01270)

Name of this ortholog: angiopoietin-like 3
KEGG ortholog K22288
Symbol: ANGPTL3

Genes in model organisms:
Homo sapiens (human): ANGPTL3
Mus musculus (house mouse): Angptl3
Rattus norvegicus (rat): Angptl3
Danio rerio (zebrafish): angptl3

References:
Conklin D et al. Identification of a mammalian angiopoietin-related protein expressed specifically in liver. Genomics 62:477-82 (1999) doi:10.1006/geno.1999.6041
